# MAP3K12 (mitogen-activated protein kinase kinase kinase 12)

Organism: Homo sapiens
Source: PhosphoSitePlus kinase-substrate dataset
Notation: residue and position, then seven residues on each side, with modifiable residues in lower case

Substrates (1):
- MYL12B (myosin light chain 12B): S20 KRPQRAtsNVFAMFD (in vitro); T19 KKRPQRAtsNVFAMF (in vitro)
